superpathway of polyamine biosynthesis III

Source: MetaCyc pathway diagram

Identifier: PWY-6565

Processes:
1. asp + ATP => ADP + L-aspartyl-4-phosphate
   catalysed by: aspartate kinase II (aspartate kinase II α subunit, aspartate kinase II β subunit) (needs or is activated by ammonium, K+) (inhibited by lys); MetL; aspartokinase (aspartokinase α subunit, aspartokinase β subunit); aspartate kinase (needs or is activated by Mg2+) (inhibited by thr); LysC (inhibited by lys, S-(2-aminoethyl)-L-cysteine, leu); YclM (needs or is activated by thr) (inhibited by lys); AT3G02020; LysC; ThrA (needs or is activated by L-homoserine) (inhibited by thr, lys)
2. H+ + L-aspartyl-4-phosphate + NADPH <=> L-aspartate-semialdehyde + NADP+ + phosphate
   catalysed by: Asd; Asd (inhibited by glutathione, L-2-amino-4-oxo-5-chloropentanoate, K+, p-hydroxymercuribenzoate, N-ethylmaleimide, borate, Na+, iodoacetate, 5,5'-dithio-bis-2-nitrobenzoate, tris, L-cystine, ammonium); aspartate semialdehyde dehydrogenase; Asd (inhibited by formaldehyde)
3. L-2,4-diaminobutanoate + H+ => propane-1,3-diamine + CO2
   catalysed by: Ddc; RhbB; L-2,4-diaminobutyrate aminotransferase/decarboxylase; Ddc (needs or is activated by PLP, Ca2+)
4. L-2,4-diaminobutanoate + 2-oxoglutarate <=> glu + L-aspartate-semialdehyde
   catalysed by: EctB (needs or is activated by PLP, K+); Dat; L-2,4-diaminobutyrate aminotransferase/decarboxylase; PvdH; RhbA
5. NADPH + H+ + propane-1,3-diamine + L-aspartate-semialdehyde => NADP+ + H2O + carboxynorspermidine
   catalysed by: CANSDH
6. carboxynorspermidine + H+ => CO2 + norspermidine
   catalysed by: NspC (needs or is activated by PLP, L-dithiothreitol) (inhibited by Fe3+, Mn2+, Fe2+, Zn2+); CANSDC
7. putrescine + NADPH + H+ + L-aspartate-semialdehyde => carboxyspermidine + NADP+ + H2O
   catalysed by: CANSDH; carboxyspermidine dehydrogenase
8. carboxyspermidine + H+ => spermidine + CO2
   catalysed by: CASDC; CANSDC; NspC
